2-methylcitrate cycle II

Source: MetaCyc pathway diagram

Processes:
1. propanoate + ATP + coenzyme A => diphosphate + AMP + propanoyl-CoA
   catalysed by: Acs; PrpE (needs or is activated by Mg2+) (inhibited by adenosine 5'-propyl phosphate); PrpE; AcsA
2. propanoyl-CoA + H2O + oxaloacetate <=> coenzyme A + H+ + (2S,3S)-2-methylcitrate
   catalysed by: PrpC
3. (2S,3S)-2-methylcitrate => H2O + 2-methyl-trans-aconitate
   catalysed by: AcnD
4. 2-methyl-trans-aconitate => cis-2-methylaconitate
   catalysed by: PrpF
5. H2O + cis-2-methylaconitate <=> (2R,3S)-2-methylisocitrate
   catalysed by: AcnA; AcnB
6. (2R,3S)-2-methylisocitrate <=> pyruvate + succinate
   catalysed by: PrpB (needs or is activated by Mg2+) (inhibited by 3-bromopyruvate, Ca2+); PrpB; PrpB (needs or is activated by Mg2+)

Identifier: PWY-5747
